MNXR133837: reaction in the MetaNetX namespace

Reaction: L-aspartate + hydroxylamine = L-Aspartyl-beta-hydroxamate + H2O
Not balanced or not checked.
EC numbers: 3.4.19.5 (beta-aspartyl-peptidase); 3.5.1.1 (asparaginase)

The same reaction in each source database:
- SABIO-RK 9604: H2O + L-Aspartyl-beta-hydroxamate = L-Aspartate + Hydroxylamine
